nuclear receptor subfamily 2 group E member 3
KEGG ortholog K08546
Symbol: NR2E3, PNR

Diseases:
Retinitis pigmentosa (H00527)
Vitreoretinal degeneration (H00805)
Enhanced S-cone syndrome (H02075)
Goldmann-Favre syndrome (H02341)

Functional classification:
KEGG Orthology (KO) > Brite Hierarchies > Protein families: genetic information processing > Transcription factors
KEGG Orthology (KO) > Brite Hierarchies > Protein families: signaling and cellular processes > Nuclear receptors
Transcription factors > Eukaryotic type > Zinc finger > Cys4 hepatocyte nuclear factor 4-like
Nuclear receptors > 2. Hepatocyte nuclear factor 4 like > 2E. Tailless like receptor

Genes in model organisms:
Homo sapiens (human): NR2E3
Mus musculus (house mouse): Nr2e3
Drosophila melanogaster (fruit fly): Hr51
Rattus norvegicus (rat): Nr2e3
Danio rerio (zebrafish): nr2e3

References:
Sharon D et al. Shared mutations in NR2E3 in enhanced S-cone syndrome, Goldmann-Favre syndrome, and many cases of clumped pigmentary retinal degeneration. Arch Ophthalmol 121:1316-23 (2003) doi:10.1001/archopht.121.9.1316
Peng GH et al. The photoreceptor-specific nuclear receptor Nr2e3 interacts with Crx and exerts opposing effects on the transcription of rod versus cone genes. Hum Mol Genet 14:747-64 (2005) doi:10.1093/hmg/ddi070
